anthocyanin biosynthesis (delphinidin 3-O-glucoside) (MetaCyc pathway; reactions matched in BKMS-react)

1. UDP-glucose + delphinidin = UDP + delphinidin 3-O-glucoside
   enzyme: anthocyanidin 3-O-glucosyltransferase (EC 2.4.1.115); delphinidin 3,5-di-O-glucoside 3'-O-glucosyltransferase (EC 2.4.1.238); flavonol 3-O-glucosyltransferase (EC 2.4.1.91) [Arabidopsis thaliana UGT71B1, UGT71C1, UGT71C4, UGT71D1, UGT73B3, UGT73B4, UGT73B5, UGT78D2, UGT76E12, UGT89B1]
   note: anthocyanidin 3-O-glucosyltransferase; natural substrates
   ids: KEGG R06536; MetaCyc RXN-7815; BRENDA BS321995,BS374827
2. Delphinidin + Succinate + CO2 + 2 H2O <=> Leucodelphinidin + 2-Oxoglutarate + Oxygen + H+
   enzyme:  (EC 1.14.20); anthocyanidin synthase (EC 1.14.20.4) [Arabidopsis thaliana LDOX]
   note: Leucoanthocyanidin dioxygenase   acidification; natural substrates
   ids: KEGG R05037; MetaCyc RXN-7785
Gene names in square brackets are Swiss-Prot proteins with that EC number.